FRAT2, TMEM98 human PMID:31961879
Organism: Mus musculus, Homo sapiens
Type: Gene Ontology causal activity model
Gene products: FRAT2, Frat2, Tmem98

Steps, upstream to downstream:
1. activity of Tmem98 [PMID 31961879]
   is causally upstream of or within canonical Wnt signaling pathway [PMID 31961879]

2. activity of Tmem98 [PMID 31961879]
   is causally upstream of or within step 3 (gene expression) [PMID 31961879]

3. gene expression
   input: FRAT2 [PMID 31961879]

4. activity of Tmem98 [PMID 31961879]
   occurs in: plasma membrane [PMID 31961879]

5. activity of Tmem98 [PMID 31961879]
   occurs in: Golgi apparatus [PMID 31961879]

6. protein binding, enabled by Tmem98 [PMID 31961879]
   human FRAT2

7. protein binding, enabled by Frat2 [PMID 31961879]
   human TMEM98